Causal activity model. Organism: Danio rerio.

1. activity of hmox1a [mutant phenotype: PMID 34544203]
   is causally upstream of or within regulation of granuloma formation [mutant phenotype: PMID 34544203]

Gene products: hmox1a

Model: Iron homeostasis regulation in Mycobacterium-induced granulomas enabled by hmox1a Drer